Organism: Homo sapiens
EC: 5.6.2.-
Specific function: DNA helicase involved in cellular proliferation. Probably required for maintaining the chromosome segregation (By similarity).

Associated metabolites
Adenosine triphosphate; Water; ADP; Phosphate

Gene Ontology
Biological process: cell cycle
Cellular component: nucleus
Molecular function: ATP-dependent DNA helicase activity; DNA binding; RNA binding; ATP binding

Protein: Putative ATP-dependent RNA helicase DDX12 (gene DDX12P, UniProt Q92771, HMDBP11660); also called CHL1-related protein 2, DEAD/H box protein 12, hCHLR2